Text mining of the figure suggests these Homo sapiens genes: RXFP1, MPG, C1QTNF8

Caption: Schematic model of the CTRP8‐RXFP1‐STAT3 signaling axis in human GBM. We propose a model in which the interaction of CTRP8 with membrane‐anchored RXFP1 triggers a pSTAT3 signaling cascade in human GBM. STAT3 activation enhances MPG‐dependent BER, thereby reducing DNA damage and promoting GBM survival. The latter includes the upregulation of anti‐apoptotic STAT3 targets Bcl‐2 and Bcl‐XL. Collectively, this establishes the CTRP8‐RXFP1‐STAT3 cascade as a novel oncogenic signaling pathway that promotes TMZ chemoresistance in human high‐grade glioma.
Paper: C1q/TNF‐related peptide 8 (CTRP8) promotes temozolomide resistance in human glioblastoma. Thatchawan Thanasupawat, et al. Mol Oncol. 2018 Sep;12(9):1464-1479. PMC6120254, F5
Pathway figure: Schematic model of the CTRP8‐RXFP1‐STAT3 signaling axis in human GBM
